MNXR94945: 3-oxoacyl-[acyl-carrier-protein] reductase (n-C14:1)

Reaction: (R)-3-hydroxy-cis-myristol-7-eoyl-[acyl-carrier protein] (MNXM5390) + NADP(+) (MNXM5) = 3-oxo-cis-myristol-7-eoyl-[acyl-carrier protein] (MNXM6838) + NADPH (MNXM738702)
Not balanced or not checked.
Compounds:
- (R)-3-hydroxy-cis-myristol-7-eoyl-[acyl-carrier protein] (MNXM5390; biggM:3hcmrs7eACP)
- NADP(+) (MNXM5; chebi:58349), C21H25N7O17P3, charge -3, SMILES NC(=O)C1=CC=C[N+]([C@@H]2O[C@H](COP(=O)([O-])OP(=O)([O-])OC[C@H]3O[C@@H](N4C=NC5=C4N=CN=C5N)[C@H](OP(=O)([O-])[O-])[C@@H]3O)[C@@H](O)[C@H]2O)=C1
- 3-oxo-cis-myristol-7-eoyl-[acyl-carrier protein] (MNXM6838; biggM:3ocmrs7eACP), C25H43N2O9PS*, charge -1, SMILES [*]OP(=O)([O-])OCC(C)(C)C(O)C(=O)NCCC(=O)NCCSC(=O)CC(=O)CCCC=CCCCCCC
- NADPH (MNXM738702; chebi:57783), C21H26N7O17P3, charge -4, SMILES NC(=O)C1=CN([C@@H]2O[C@H](COP(=O)([O-])OP(=O)([O-])OC[C@H]3O[C@@H](N4C=NC5=C4N=CN=C5N)[C@H](OP(=O)([O-])[O-])[C@@H]3O)[C@@H](O)[C@H]2O)C=CC1
EC numbers: 1.1.1.100 (3-oxoacyl-[acyl-carrier-protein] reductase)

The same reaction in each source database:
- BiGG 3OAR141 (3-oxoacyl-[acyl-carrier-protein] reductase (n-C14:1)): (R)-3-hydroxy-cis-myristol-7-eoyl-[acyl-carrier protein] + Nicotinamide adenine dinucleotide phosphate = 3-oxo-cis-myristol-7-eoyl-[acyl-carrier protein] + H+ + Nicotinamide adenine dinucleotide phosphate - reduced
- ModelSEED rxn07989 (3-oxoacyl-[acyl-carrier-protein] reductase (n-C14:1); 3OAR141): NADPH + H+ + 3-oxo-cis-myristol-7-eoyl-[acyl-carrier protein] = NADP + (R)-3-hydroxy-cis-myristol-7-eoyl-[acyl-carrier protein]
